MNXR115533: microbial collagenase

Reaction: 2 H(+) + 2 C-terminal proteinogenic amino-acid residue = a collagen + H2O
Mass and charge balanced.
Compounds:
- H(+) (MNXM1; mnx:PROTON), H, charge 1, SMILES [H+]
- C-terminal proteinogenic amino-acid residue (MNXM729060; chebi:90782), C2H2NO2*2, charge -1, SMILES [*]N[C@@H]([*])C(=O)[O-]
- a collagen (MNXM738905; metacycM:Collagens), C4H4N2O3*4, charge 0, SMILES [*]N[C@@H]([*])C(=O)N[C@@H]([*])C(=O)O[*]
- H2O (WATER; mnx:WATER), H2O, charge 0, SMILES [H]O[H]
EC numbers: 3.4.24.3 (microbial collagenase); 3.4.24.7 (interstitial collagenase)

The same reaction in each source database:
- MetaCyc 3.4.24.3-RXN: H2O + a collagen => 2 a peptide + 2 H+
- MetaCyc 3.4.24.7-RXN: H2O + a collagen => 2 a peptide + 2 H+
